serotonin and melatonin biosynthesis

Organism: Homo sapiens
Source: HumanCyc 17.1

Identifier: PWY-6030
Pathway class: Hormone, Neurotransmitter, and Signaling Molecule Biosynthesis
Evidence: experimental
References: PMID 11821057

Summary:
Background Serotonin and melatonin are both derived from the amino acid L-tryptophan. Serotonin is a monoamine neurotransmitter found in the CNS and gut. In the CNS, it is causally involved in the regulation of mood, sleep, appetite, memory and learning [PMID 16615082]. Modulation of serotonin at synapses is the modus operandi of several classes of antidepressants. Serotonin in the periphery is expressed in the enterochromaffin cells of the gastrointestinal tract and regulates gut motility. Released from the enterochromaffin cells, it is taken up by platelets and plays a role in primary homeostasis and cell mediated immune responses [PMID 19630576]. Circulating serotonin derived from peripheral tissues is primarily metabolized in the liver to 5-hydroxyindole acetate, which is excreted in the urine, see serotonin degradation. Melatonin is a hormone regulating a number of different physiological functions including sleep induction, circadian rhythm, oxidative stress and immune response [PMID 9674691]. It is synthesized nocturnally in the pineal gland [PMID 20478436]. About this Pathway The biosynthesis of serotonin and melatonin utilize some common reactions starting from L-tryptophan. Tryptophan hydroxylase catalyzes the rate-limiting step of serotonin biosynthesis, the oxidation of L-tryptophan to 5-hydroxy-L-tryptophan [PMID 12379098]. The reaction, which occurs in the presence of molecular oxygen, requires 5,6,7,8-tetrahydrobiopterin as a cofactor. Aromatic L-amino-acid decarboxylase is a pyridoxal 5-phosphate (PLP)-dependent enzyme that catalyzes the decarboxylation of 5-hydroxy-L-tryptophan to the indoleamine serotonin [PMID 1540578]. Serotonin N-acetyltransferase catalyzes the N-acetylation of serotonin to N-acetylserotonin, the rate-limiting step in melatonin synthesis. It is this enzyme which controls the circadian rhythm of melatonin production by the pineal gland. In all vertebrates, enzyme activity is highest at night time and activity decreases very rapidly upon exposure to light [PMID 9238858]. Rhythms in the mammalian pineal gland are set by afferent information derived from the endogenous clock in the hypothalamic suprachiasmatic nucleus (SCN). Acetylserotonin O-methyltransferase is the last enzyme of the melatonin biosynthesis pathway, catalyzing the transfer of a methyl group from S-adenosyl-L-methionine onto N-acetyl-serotonin, to produce melatonin. Melatonin levels are under strong genetic influence and have heterogeneous expression among individuals [PMID 21517957]. Abnormal melatonin synthesis has been reported as a risk factor for a variety of medical conditions, such as diabetes and psychiatric disorders [PMID 18516223].

Reaction steps:
1. tetrahydrobiopterin + L-tryptophan + oxygen => 5-hydroxy-L-tryptophan + H+ + 4α-hydroxy-tetrahydrobiopterin (EC 1.14.16.4; TRYPTOPHAN-5-MONOOXYGENASE-RXN)
   enzyme: tryptophan 5-hydroxylase, encoded by TPH2; evidence: computational, experimental, PMID 19816759, 12511643. Note: Tryptophan hydroxylase (TPH) catalyzes the rate-limiting step of serotonin biosynthesis, the oxidation of L-tryptophan to 5-hydroxy-L-tryptophan [PMID 12379098]. The reaction, which occurs in the presence of molecular oxygen, requires 5,6,7,8-tetrahydrobiopterin as a cofactor and iron. The enzyme is a putative homotetramer. There are two distinct TPH genes, TPH1 and TPH2 whose products have about 71% sequence similarity. The human TPH1 locus is found on chromosome 11 p15.3-p14 [PMID 2889273]. Tryptophan hydroxylase-1 is expressed in both the CNS and peripheral tissue like skin, gut and pineal gland. The human TPH2 locus is found on chromosome 12q15. Tryptophan hydroxylase 2 is expressed exclusively in nervous tissue and is the predominant isoform in the brain. TPH1 is subject to substrate inhibition by L-tryptophan and TPH2 is not [PMID 19816759]. Mutations in tryptophan hydroxylase 2 result in defects in brain serotonin synthesis and have been associated with major depression disorder and attention-deficit, hyperactivity disorder [PMID 15629698][PMID 18347598]. A Pro206 to Ser substitution and variation in the 5'-region of the enzyme are associated with bipolar affective disorder [PMID 17905754].
   enzyme: tryptophan 5-hydroxylase, encoded by TPH1; cofactors: tetrahydrobiopterin; activated by Fe2+ (allosteric); inhibited by p-chlorophenylalanine, L-tryptophan; evidence: experimental, PMID 7986090. Note: The specific activity of the recombinant enzyme was 1.70 nmol/min/mg protein|. The enzyme is inhibited by larhe concentration of L-tryptophan (35% inhibition at 1M), and by the inhibitor p-chlorophenylalanine [PMID 7986090]. The G-10197 gene encoding the human enzyme has been cloned and expressed in E. coli [PMID 7986090]. It is located on chromosome 11 at p15.3->p14 [PMID 2055111]. Tryptophan hydroxylase (TPH) catalyzes the rate-limiting step of serotonin biosynthesis, the oxidation of L-tryptophan to 5-hydroxy-L-tryptophan [PMID 12379098]. The reaction, which occurs in the presence of molecular oxygen, requires 5,6,7,8-tetrahydrobiopterin as a cofactor and iron. The enzyme is a putative homotetramer. There are two distinct TPH genes, TPH1 and TPH2 whose products have about 71% sequence similarity. The human TPH1 locus is found on chromosome 11 p15.3-p14 [PMID 2889273]. The human TPH2 locus is found on chromosome 12q15. Tryptophan hydroxylase 2 is expressed exclusively in nervous tissue and is the predominant isoform in the brain. Tryptophan hydroxylase-1 is expressed in both the CNS and peripheral tissue like skin, gut and pineal gland. TPH1 is subject to substrate inhibition by L-tryptophan and TPH2 is not [PMID 19816759].
2. 5-hydroxy-L-tryptophan + 2 H+ => serotonin + CO2 (EC 4.1.1.28; RXN3DJ-170)
   enzyme: 5-hydroxy-L-tryptophan decarboxylase, encoded by DDC; evidence: experimental, PMID 14466899. Note: Aromatic L-amino-acid decarboxylase (AADC) is a pyridoxal 5-phosphate (PLP)-dependent enzyme that catalyzes the decarboxylation of both L-dopa and 5-hydroxy-L-tryptophan to the catecholamine dopamine and indoleamine serotonin respectively [PMID 1540578]. It is also indirectly involved in the synthesis of noradrenaline [PMID 12116187]. Originally thought to be multiple enzymes, a single gene was cloned that could act on multiple substrates. Human AADC purified from a pheochromocytoma consists of a 50 kDa protein [PMID 4091266]).The human (and rat) AADC gene undergoes alternative splicing to generate 2 transcripts with identical coding regions that generate a 480 aa protein [PMID 1540578], and a third alternative splice site in exon 3 generates a unique protein isoform of 442 aa [PMID 8848255, 7595534]. This form does not appear to catalyze serotonin synthesis or affect the activity of AADC480 [PMID 7595534].The enzyme was determined to be a homodimer [PMID 2374548, 6661425]. The human aromatic L-amino acid decarboxylase gene is localized to chromosome 7p11 [PMID 1612608]. Inhibitors include heterocyclic amines, such as 3-amino-1-methyl-5H-pyrido-(4,3-b)-indole (Ki=163 µM) and 2-amino-3-methyl-9H-pyrido-(2,3-b)-indole, which compete with pyridoxal-5-phosphate [PMID 2243617]. Clozapine used to treat dopaminergic psychosis in Parkinson's disease, can modulate AADC activity in the brains of Parkinson's patients [PMID 16415089]. AADC expression has been found in a rat insulinoma cell line and may be a β cell autoantigen in type I diabetes [PMID 7567987]. The enzyme is overexpressed at the mRNA level in prostate cancer and may have the potential to serve as a novel biomarker [PMID 18586020]. AADC deficiency is a rare inborn error that leads to a combined insufficiency of catecholamines and serotonin, associated with autonomic dysfunction, developmental delay and oculogyric crises [PMID 15079002]. Formerly EC 4.1.1.26 and EC 4.1.1.27.
3. serotonin + acetyl-CoA => H+ + coenzyme A + N-acetyl-serotonin (EC 2.3.1.87; RXN3DJ-35528)
   enzyme: serotonin N-acetyltransferase, encoded by AANAT; evidence: experimental, PMID 10722724. Note: Serotonin N-acetyltransferase is a monomeric enzyme that catalyzes the rate-limiting step in melatonin synthesis, the N-acetylation of serotonin to N-acetylserotonin. This controls the circadian rhythm of melatonin production by the pineal gland. In all vertebrates, enzyme activity is highest at night time and activity decreases very rapidly upon exposure to light [PMID 9238858]. The enzyme is strongly expressed in the pineal gland and at weaker levels in the retina and pituitary gland [PMID 8661026]. The cAMP-dependent phosphorylation of N-terminal Thr-31 and C-terminal Ser-205 modulates enzyme activity [PMID 9238858]. The human AA-NAT gene is located at chromosome 17q25 [PMID 8661026]. Defects in serotonin N-acetyltransferase result in delayed sleep phase syndrome (DSPS), a circadian rhythm sleep disorder characterized by sleep-onset insomnia and difficulty in awakening at the required time [PMID 12736803].
4. N-acetyl-serotonin + S-adenosyl-L-methionine => H+ + melatonin + S-adenosyl-L-homocysteine (EC 2.1.1.4; ACETYLSEROTONIN-O-METHYLTRANSFERASE-RXN)
   enzyme: hydroxyindole O-methyltransferase, encoded by ASMT; evidence: experimental, PMID 20688166. Note: Acetylserotonin O-methyltransferase (ASMT) is the last enzyme of the melatonin biosynthesis pathway. It catalyzes the transfer of a methyl group from S-adenosyl-L-methionine onto N-acetyl-serotonin, to produce melatonin. The enzyme is expressed in the pineal gland and at the mRNA level at low amounts in the retina [PMID 7989373]. There may be three isoforms of ASMT expressed in the human pineal gland [PMID 8397829]. ASMT has a C-terminal domain similar to other SAM-dependent O-methyltransferases, and an N-terminal domain which intertwines with another monomer to form the physiologically active dimer [PMID 22775292].The gene is located in the pseudoautosomal region of X and Y chromosomes. Mutations in the gene are associated with decreased melatonin synthesis in diseases such as autism spectral disorders and attention deficit hyperactivity disorders [PMID 22775292].

Genes (5): TPH2, TPH1, DDC, AANAT, ASMT
